MNXR109297: 1-O-trans-cinnamoyl-beta-D-glucopyranose:alcohol O-cinnamoyltransferase

Reaction: D-glucose (MNXM1364061) + Propyl cinnamate (MNXM727775) = 1-O-(trans-cinnamoyl)-beta-D-glucose (MNXM1616) + 1-propanol (MNXM6396)
Mass and charge balanced.
EC numbers: 2.3.1.152 (alcohol O-cinnamoyltransferase)

The same reaction in each source database:
- KEGG R05061 (1-O-trans-cinnamoyl-beta-D-glucopyranose:alcohol O-cinnamoyltransferase): trans-Cinnamoyl beta-D-glucoside + Propane-1-ol <=> Propyl cinnamate + D-Glucose
- ModelSEED rxn06843 (1-O-trans-Cinnamoyl-beta-D-glucopyranose:alcohol O-cinnamoyltransferase; R05061): trans-Cinnamoyl beta-D-glucoside + Optal = D-Glucose + Propyl cinnamate
